One subsystem of Kulyashov2020 - Genome-Scale Metabolic Model for Geobacillus icigianus (BioModels BIOMD0000001091), a genome-scale metabolic model of Geobacillus icigianus: 4 reactions and 9 genes.
The model assigns no subsystems; reactions are grouped by the KEGG pathway of their KEGG reaction, so a group may be only a fragment of its pathway.

1. 4-hydroxy-5-phenyltetrahydro-1,3-oxazin-2-one:NAD+ oxidoreductase, EC 1.1.1.1
   4-Hydroxy-5-phenyltetrahydro-1,3-oxazin-2-one + NAD ⇌ 5-Phenyl-1,3-oxazinane-2,4-dione + H+ + NADH  (cytosol)
   Genes: KFX34733.1 and KFX34691.1 and KFX31005.1 and KFX31594.1 and EP10_06275 and EP10_06035 and KFX36073.1 and EP10_18160

2. alcophosphamide:NAD+ oxidoreductase, EC 1.1.1.1
   Aldophosphamide + H+ + NADH ⇌ Alcophosphamide + NAD  (cytosol)
   Genes: KFX34733.1 and KFX34691.1 and KFX31005.1 and KFX31594.1 and EP10_06275 and EP10_06035 and KFX36073.1 and EP10_18160

3. citalopram aldehyde:oxygen oxidoreductase, EC 1.2.3.1
   Citalopram aldehyde + H2O + O2 ⇌ Citalopram propionic acid + H2O2 + H+  (cytosol)
   Genes: KFX35663.1

4. 2-phenyl-1,3-propanediol monocarbamate:NAD+ oxidoreductase, EC 1.1.1.1
   2-Phenyl-1,3-propanediol monocarbamate + NAD ⇌ 3-Carbamoyl-2-phenylpropionaldehyde + H+ + NADH  (cytosol)
   Genes: KFX34733.1 and KFX34691.1 and KFX31005.1 and KFX31594.1 and EP10_06275 and EP10_06035 and KFX36073.1 and EP10_18160

Subsystem: Drug metabolism - cytochrome P450